Candidate Homo sapiens genes, from OCR of the figure and alias matching: RDX, EZR, F11R, OCLN, CLDN1, FCGRT, TLR3, IL17RA, FAS, TLR2, CDC42, LIN7C, SCRIB, PARD3, CGN, CTNNB1, PRKCI, EPB41, FBN1, TJAP1, SPTBN1, VASP, M6PR, EGFR, HSPG2, VCL, GPC1, TPM3, CXADR, EPHB4, ANTXR2, PTPRF, TPM4, ASGR1, TFRC, LSR, TIMP1, ADAM9, LAMB1, SERPINE1, RHO, INS, CDH1, CDH2, HGF, SORBS1, LMO7, PSEN1, PTPN6, CACYBP, SKP1, CUL1, RBX1, NLK, SP1, CTBP1, KIF2A
Candidate Mus musculus genes, from OCR of the figure and alias matching: Rdx, Ezr, F11r, Ocln, Cldn1, Fcgrt, Tlr3, Il17ra, Fas, Tlr2, Cdc42, Lin7c, Scrib, Pard3, Cgn, Ctnnb1, Prkci, Epb41, Fbn1, Tjap1, Sptbn1, Vasp, M6pr, Egfr, Igf2r, Hspg2, Vcl, Gpc1, Tpm3, Cxadr, Ephb4, Antxr2, Ptprf, ras, Tpm4, Asgr1, Tfrc, Lsr, Timp1, Adam9, Lamb1, Serpine1, Rho, Cdh1, Cdh2, Hgf, Sorbs1, Lmo7, Psen1, Ptpn6, Cacybp, Skp1, Cul1, Rbx1, Nlk, Sp1, Ctbp1, Myc, Kif2a, Pt

Caption: Structural hotspots and signaling pathways that are essential to the hepatic phenotype of highly differentiated HepaRG cells. (A) Main structural proteins identified in HepaRG cells cultivated in the defined serum-free medium (0.5% DMSO and growth factor supplementation). See also for a comparison with HepG2 cells and PHH, and for a zoom on the zonation factors. (B) Relative differences of protein abundances in HepaRG (defined serum-free medium) and HepG2 cells versus PHH, shown as heatmaps for the β-catenin signaling pathway (white boxes: proteins not seen). Non-detected proteins are colored in grey. (C) Mitochondrial membrane potential (MPT) assessed by JC-1 staining in HepaRG cells cultivated in the differentiation medium (1.7% DMSO, 10% FCS), and treated or not, with or without treatment with the FCCP uncoupler agent; red and green fluorescence indicate hyperpolarization and depolarization, respectively.
Paper: In-Depth Proteome Analysis Highlights HepaRG Cells as a Versatile Cell System Surrogate for Primary Human Hepatocytes. Georg Tascher, et al. Cells. 2019 Feb;8(2):192. PMC6406872, F3
Pathway figure: Structural hotspots and signaling pathways that are essential to the hepatic phenotype of highly differentiated HepaRG cells
